1-(9Z-hexadecenoyl)-2-(9Z,12Z-octadecadienoyl)-sn-glycero-3-phosphoethanolamine (cpd25138) in ModelSEED biochemistry

formula C39H72NO8P, charge 0, mass 713.0; SMILES CCCCC/C=C\C/C=C\CCCCCCCC(=O)O[C@H](COC(=O)CCCCCCC/C=C\CCCCCC)COP(=O)([O-])OCC[NH3+]; InChIKey SSRRIJSEUKHYFB-DFCPKGTFSA-N

Synonyms: 1-16:1-2-18:2-phosphatidylethanolamine; 16:1-18:2-PE; phosphatidylethanolamine (1-16:1-2-18:2)

MetaCyc CPD-8287

Formed in:
- H2O [inside] + ATP [inside] + 1-(9Z-hexadecenoyl)-2-(9Z,12Z-octadecadienoyl)-sn-glycero-3-phosphoethanolamine [inside] => ADP [inside] + Phosphate [inside] + H+ [inside] + 1-(9Z-hexadecenoyl)-2-(9Z,12Z-octadecadienoyl)-sn-glycero-3-phosphoethanolamine [outside] (rxn18246, EC 3.6.3.1)